MNXR187012: gibberellin 3beta-dioxygenase

Reaction: a ganglioside GA1 (d18:1(4E)) (MNXM1104127) + CO2 (MNXM13) + succinate (MNXM25) = Gibberellin A20 (MNXM1364182) + 2-oxoglutarate (MNXM1368744) + O2 (MNXM735438)
Not balanced or not checked.
Compounds:
- a ganglioside GA1 (d18:1(4E)) (MNXM1104127; chebi:27938), C45H79N2O23*, charge 0, SMILES [*]C(=O)N[C@@H](CO[C@@H]1O[C@H](CO)[C@@H](O[C@@H]2O[C@H](CO)[C@H](O[C@@H]3O[C@H](CO)[C@H](O)[C@H](O[C@@H]4O[C@H](CO)[C@H](O)[C@H](O)[C@H]4O)[C@H]3NC(C)=O)[C@H](O)[C@H]2O)[C@H](O)[C@H]1O)[C@H](O)/C=C/CCCCCCCCCCCCC
- CO2 (MNXM13; chebi:16526), CO2, charge 0, SMILES O=C=O
- succinate (MNXM25; chebi:30031), C4H4O4, charge -2, SMILES O=C([O-])CCC(=O)[O-]
- Gibberellin A20 (MNXM1364182; keggC:C02035), C19H24O5, charge 0, SMILES C=C1C[C@]23C[C@@]1(O)CC[C@H]2[C@@]12CCC[C@](C)(C(=O)O1)[C@H]2[C@@H]3C(=O)O
- 2-oxoglutarate (MNXM1368744; chebi:16810), C5H4O5, charge -2, SMILES O=C([O-])CCC(=O)C(=O)[O-]
- O2 (MNXM735438; chebi:15379), O2, charge 0, SMILES O=O
EC numbers: 1.14.11.15 (gibberellin 3beta-dioxygenase)

The same reaction in each source database:
- ModelSEED rxn46683: O2 + 2-Oxoglutarate + Gibberellin 20 = CO2 + Succinate + CPD-19631
